An enzyme

Reaction
- kynurenate + reduced acceptor + O2 = 7,8-dihydro-7,8-dihydroxykynurenate + acceptor

Reactions in KEGG
- 4-Hydroxy-2-quinolinecarboxylic acid + Oxygen + NADH + H+ <=> 7,8-Dihydro-7,8-dihydroxykynurenate + NAD+ (R03439)
- 4-Hydroxy-2-quinolinecarboxylic acid + Oxygen + NADPH + H+ <=> 7,8-Dihydro-7,8-dihydroxykynurenate + NADP+ (R03440)
- 4-Hydroxy-2-quinolinecarboxylic acid + Reduced acceptor + Oxygen <=> 7,8-Dihydro-7,8-dihydroxykynurenate + Acceptor (R03441)

Substrates
- kynurenate; reduced acceptor; O2

Products
- 7,8-dihydro-7,8-dihydroxykynurenate; acceptor

Pathways
- Tryptophan metabolism (map00380)

This enzyme is kynurenine 7,8-hydroxylase.
EC 1.14.99.2
Class: Oxidoreductases > Acting on paired donors, with incorporation or reduction of molecular oxygen > Miscellaneous
Systematic name: kynurenate,hydrogen-donor:oxygen oxidoreductase (hydroxylating)
Also called: kynurenic acid hydroxylase; kynurenic hydroxylase; kynurenate 7,8-hydroxylase

History
- EC 1.14.99.2 created 1965 as EC 1.14.1.4, transferred 1972 to EC 1.14.99.2

References
- TANIUCHI H and HAYAISHI O. Studies on the metabolism of kynurenic acid. III. Enzymatic formation of 7,8-dihydroxykynurenic acid from kynurenic acid. J Biol Chem 238:283-93 (1963) PMID:13984873
